mini-ykkC regulon
Shewanella oneidensis MR-1, RegPrecise 3

Biological process: Multidrug resistance
Regulator family: RF01068
Regulog: mini-ykkC - Shewanellaceae
Regulator type: RNA regulatory element
Size: 1 genes in 1 operons
Method: comparative genomics reconstruction; positions are relative to the first gene's start codon

Regulated operons:
Operon ykkC
  Element: CTTAGGGACGACCCT... at -62 (score 43.8)
  ykkC (SO_1901): Quaternary ammonium compound-resistance protein sugE
